Possible viral entry and replication mechanism of SARS-CoV-2
Recent insights for the emerging COVID-19: Drug discovery, therapeutic options and vaccine development. Yuefei Zhu, et al. Asian J Pharm Sci. 2021 Jan;16(1):4-23. PMC7335243, F3

The possible viral entry and replication mechanism of SARS-CoV-2. When the S protein of SARS-CoV-2 binds to the cellular receptor ACE2, it begins its life cycle. After the receptor is bound, the conformational change of the S protein helps the viral envelope to fuse with the cell membrane through the endosome pathway. Then, SARS-CoV-2 releases the RNA into the host cell. Genomic RNA is translated into viral replicase polyproteins pp1a and 1ab, which are then cleaved into small products by viral proteases. The polymerase generates a series of subgenomic mRNAs through discontinuous transcription, which is ultimately translated into related viral proteins. Viral proteins and genomic RNA are subsequently assembled into virions in the ER and Golgi, and then transported through vesicles and released from the cells. ERGIC, ER-Golgi intermediate compartment. Created with BioRender.com.

Automatic matches of the figure's words to Homo sapiens gene names (unchecked): ACE, ACE2, NIN
